Organism: Homo sapiens
EC: 2.8.3.5

Reactions catalysed:
Acetoacetyl-CoA => Acetoacetic acid
Acetoacetic acid + Succinyl-CoA => Acetoacetyl-CoA + Succinic acid

Function:
Key enzyme for ketone body catabolism. Transfers the CoA moiety from succinate to acetoacetate. Formation of the enzyme-CoA intermediate proceeds via an unstable anhydride species formed between the carboxylate groups of the enzyme and substrate.

Enzyme or complex: Succinyl-CoA:3-ketoacid coenzyme A transferase 1, mitochondrial (OXCT1, UniProt P55809)